L-threonine biosynthesis in Streptococcus pneumoniae serotype 4 (strain ATCC BAA-334 / TIGR4)

Class: Amino-acid biosynthesis

Sub-pathway: L-threonine from L-aspartate
Step 4 of 5: Homoserine kinase, gene thrB (SP_1360), UniProt P0A3L7, EC 2.7.1.39
  L-homoserine + ATP = O-phospho-L-homoserine + ADP + H(+) [RHEA:13985]
  Location: Cytoplasm
